MNXR206967: reaction in the MetaNetX namespace

Reaction: Troglitazone Glucuronide (MNXM1560769) [side 1] = Troglitazone Glucuronide (MNXM1560769) [side 2]
Mass and charge balanced. Transport between compartments.
Compounds:
- Troglitazone Glucuronide (MNXM1560769; vmhM:tgz_glc), C30H33NO11S, charge -2, SMILES CC1=C2CCC(C)(COC3=CC=C(CC4SC(=O)[N-]C4=O)C=C3)OC2=C(C)C(C)=C1O[C@@H]1O[C@H](C(=O)[O-])[C@@H](O)[C@H](O)[C@H]1O

The same reaction in each source database:
- VMH TGZ_GLCt: Troglitazone Glucuronide [extracellular] => Troglitazone Glucuronide [cytosol]
- VMH TGZ_GLCtex: Troglitazone Glucuronide [extracellular] => Troglitazone Glucuronide [periplasm]
